Type: chemical
Organism: Homo sapiens

Targets:
1. [this chemical] up-regulates the activity of DRD2 by chemical activation. PMID 8301582, PMID 1975644
2. [this chemical] up-regulates the activity of DRD3 by chemical activation. PMID 1975644, PMID 8301582

Regulator: bromocriptine
Identifier: CHEBI:3181